Reaction: aldehydo-D-ribose 5-phosphate + ATP = H(+) + ADP + alpha-D-ribose 1,5-bisphosphate
Mass and charge balanced.
Compounds:
- aldehydo-D-ribose 5-phosphate (MNXM1363911; chebi:58273), C5H9O8P, charge -2, SMILES O=C[C@H](O)[C@H](O)[C@H](O)COP(=O)([O-])[O-]
- ATP (MNXM3; chebi:30616), C10H12N5O13P3, charge -4, SMILES NC1=NC=NC2=C1N=CN2[C@@H]1O[C@H](COP(=O)([O-])OP(=O)([O-])OP(=O)([O-])[O-])[C@@H](O)[C@H]1O
- H(+) (MNXM1; mnx:PROTON), H, charge 1, SMILES [H+]
- ADP (MNXM40333; chebi:456216), C10H12N5O10P2, charge -3, SMILES NC1=NC=NC2=C1N=CN2[C@@H]1O[C@H](COP(=O)([O-])OP(=O)([O-])[O-])[C@@H](O)[C@H]1O
- alpha-D-ribose 1,5-bisphosphate (MNXM740983; chebi:68688), C5H8O11P2, charge -4, SMILES O=P([O-])([O-])OC[C@H]1O[C@H](OP(=O)([O-])[O-])[C@H](O)[C@@H]1O

The same reaction in each source database:
- SABIO-RK: ATP + D-Ribose 5-phosphate = ADP + D-Ribose 1,5-bisphosphate

Names: 6-phosphofructokinase
EC numbers: 2.7.1.11 (6-phosphofructokinase)
Source identifiers: SABIO-RK 1331
MetaNetX MNXR151182
